Diving adaptations in the Chinese alligator genome
Genome analysis and signature discovery for diving and sensory properties of the endangered Chinese alligator. Qiu-Hong Wan, et al. Cell Res. 2013 Sep;23(9):1091-1105. PMC3760627, F2

Diving adaptations in the Chinese alligator genome. (A) Alignment of hemoglobin genes. Asterisk represents HCO3−-binding sites. CA, AA, NC, and SC represent the Chinese alligator, American alligator, Nile crocodile, and Spectacled caiman. (B) Standard and HCO3−-binding O2 transportation pathways. (C) Positively selected genes (PSGs) have been mapped to metabolic pathways by iPath. (D) The pathways directly and indirectly participate in oxidative phosphorylation (according to map 01100, map 00190, and iPath). The color-shaded pathways correspond to those in C. (E) NH4HCO3 excretory pathways and maps 00460, 00480, and 00910. (F) Cardiac muscle contraction pathways (maps 05410 and 04260). The bicarbonate feature is highlighted in green, and the PSGs are shown in red. Bold lines depict the major pathways underwater, and the dotted lines indicate multiple linked steps in the pathway.

Candidate Homo sapiens genes, from OCR of the figure and alias matching: HBA1, SF, SRM, HBB, GLB1, GNS, GGT5, PTDSS1, ACSL5, ACADS, PTDSS2, HADHA, GGPS1, GGT7, NDUFB10, LSS, NDUFB5, C2, SMS, ENPP3, CTPS2
